Pathway: tetrahydrofolate interconversion
Organism: Pyrobaculum islandicum (strain DSM 4184 / JCM 9189 / GEO3)

Class: One-carbon metabolism

Member: Bifunctional protein FolD, gene folD (Pisl_0104), UniProt A1RQQ5, EC 1.5.1.5, 3.5.4.9
  (6R)-5,10-methylene-5,6,7,8-tetrahydrofolate + NADP(+) = (6R)-5,10-methenyltetrahydrofolate + NADPH [RHEA:22812]
  (6R)-5,10-methenyltetrahydrofolate + H2O = (6R)-10-formyltetrahydrofolate + H(+) [RHEA:23700]
  Function: Catalyzes the oxidation of 5,10-methylenetetrahydrofolate to 5,10-methenyltetrahydrofolate and then the hydrolysis of 5,10-methenyltetrahydrofolate to 10-formyltetrahydrofolate.
  Evidence for the pathway: by sequence model
